Complex: DNA polymerase alpha:primase complex
Organism: Rattus norvegicus
Complex Portal accession: CPX-2089
Also called: DPOLA-DPOA2-PRI1-PRI2 complex; Alpha DNA polymerase:primase complex; heterotetrameric polymerase alpha holoenzyme; pol-prim; primosome; Pol alpha-primase complex; polymerase alpha-primase complex
Assembly: Heterotetramer

Initiates DNA replication by synthesizing short RNA primers on the leading and lagging strand templates in a minimum of five steps: template binding, NTP binding, dinucleotide formation, extension to a functional RNA primer, and primer transfer to the POLA catalytic site for elongation into hybrid primers of about 35 nucleotides.

Gene Ontology: DNA-directed 5'-3' RNA polymerase activity (GO:0003899); alpha DNA polymerase:primase complex (GO:0005658); DNA replication initiation (GO:0006270); single-stranded DNA binding (GO:0003697)

Components:
- tetra-mu3-sulfido-tetrairon (CHEBI:49883), 1 copy
- Pola1 (DNA polymerase alpha catalytic subunit (Fragment), UniProt O89042), 1 copy
- Pola2 (DNA polymerase alpha subunit B, UniProt O89043), 1 copy
- Prim2 (DNA primase large subunit, UniProt O89044), 1 copy
- Prim1 (UniProt O89045), 1 copy

EC: 2.7.7.7
Rhea reactions: RHEA:22508
Evidence: biological system reconstruction evidence based on orthology evidence used in manual assertion (ECO:0005544)
References: PMID 12806117